Regulator: CDC73
Species: Saccharomyces cerevisiae S288C
Database: Saccharomyces Genome Database
Regulator gene: YLR418C, Cdc73p

Activated targets (5):
- ATG8 (YBL078C), ubiquitin-like protein ATG8
- PHO5 (YBR093C), acid phosphatase PHO5
- PHO81 (YGR233C), Pho81p
- VPS36 (YLR417W), ESCRT-II subunit protein VPS36
- PHO84 (YML123C), phosphate transporter PHO84

Repressed targets (1):
- ARN1 (YHL040C), siderophore transporter
